SPRTN: pathway-derived functional interactions
Reactome functional interaction network. Organism: Homo sapiens.

SPRTN is functionally linked, without direction, to [same complex, shared input] NPLOC4, PCNA, POLH, RFC1, RFC2, RFC3, RFC4, RFC5, RPA1, RPA2, RPA3, RPS27A, UBA52, UBB, UBC, UFD1, VCP.